UDP-L-rhamnose:NADP+ 4-oxidoreductase (3,5-epimerizing)
KEGG reaction R03879

## Equation
UDP-L-rhamnose + NADP+ <=> UDP-4-dehydro-6-deoxy-D-glucose + NADPH + H+

## Compounds
- NADPH (C00005, C21H30N7O17P3)
- NADP+ (C00006, C21H29N7O17P3)
- H+ (C00080, H)
- UDP-L-rhamnose (C02199, C15H24N2O16P2)
- UDP-4-dehydro-6-deoxy-D-glucose (C04089, C15H22N2O16P2)

## Substrate-product pairs
- NADPH / NADP+ (RC00001)
- UDP-L-rhamnose / UDP-4-dehydro-6-deoxy-D-glucose (RC01014)

## Enzymes
- (EC 1.1.1.-)

## Comment
- two-step reaction (see R08704+R08705)
